# PIN4 (peptidylprolyl cis/trans isomerase, NIMA-interacting 4)

Organism: Homo sapiens
Source: PhosphoSitePlus regulatory sites

Modified sites with a known effect (2):
- S19 phosphorylation: AGKGGAAsGSDSADK | function: molecular association, regulation; intracellular localization | other binding: DNA (disrupted) | PMID 12860119
- Y122 phosphorylation: PVKTKFGyHIIMVEG | domain Rotamase_3 | process: cell growth, induced | note: mitochondrial respiration and tumour growth, expression of F3?T3 fusion induces peroxisome biogenesis through phosphorylation of PIN4 Y122 | PMID 29323298

Protein type: EC 5.2.1.8; Isomerase; Mitochondrial; Nucleolus
UniProt: Q9Y237
